# TYPE_I_MADS_BOX

Organism: Arabidopsis thaliana
Source: PlantGSEA

Type I MADS box

Genes (42):
- AGL102 (AGAMOUS-like 102)
- AGL104 (AGAMOUS-like 104)
- AGL23 (AGAMOUS-like 23)
- AGL28 (AGAMOUS-like 28)
- AGL29 (AGAMOUS-like 29)
- AGL30 (AGAMOUS-like 30)
- AGL33 (AGAMOUS-like 33)
- AGL38 (AGAMOUS-like 38)
- AGL39 (AGAMOUS-like 39)
- AGL41 (AGAMOUS-like 41)
- AGL46 (AGAMOUS-like 46)
- AGL48 (AGAMOUS-like 48)
- AGL55 (AGAMOUS-like 55)
- AGL56 (AGAMOUS-like-56)
- AGL57 (AGAMOUS-like 57)
- AGL58 (AGAMOUS-like 58)
- AGL59 (AGAMOUS-like 59)
- AGL61 (AGAMOUS-like 61)
- AGL62 (AGAMOUS-like 62)
- AGL65 (AGAMOUS-like 65)
- AGL66 (AGAMOUS-like 66)
- AGL67 (AGAMOUS-like 67)
- AGL80 (AGAMOUS-like 80)
- AGL82 (AGAMOUS-like 82)
- AGL83 (AGAMOUS-like 83)
- AGL86 (AGAMOUS-like 86)
- AGL87 (AGAMOUS-like 87)
- AGL90 (AGAMOUS-like 90)
- AGL91 (AGAMOUS-like 91)
- AGL92 (AGAMOUS-like 92)
- AGL99 (AGAMOUS-like 99)
- AT1G17310 (MADS-box transcription factor family protein)
- AT1G48150 (MADS-box transcription factor family protein)
- AT1G72350 (MADS-box transcription factor family protein)
- AT3G05860 (MADS-box transcription factor family protein)
- AT4G14530 (agamous-like MADS-box protein)
- AT4G36590 (MADS-box transcription factor family protein)
- AT5G38620 (MADS-box transcription factor family protein)
- AT5G49420 (MADS-box transcription factor family protein)
- AT5G55690 (MADS-box transcription factor family protein)
- GOA (GORDITA)
- PHE1 (MADS-box transcription factor family protein)

Collection: other
